Gcsh (MGI:MGI:1915383)
Organism: Mus musculus
Type: Gene Ontology causal activity model

Other statements:
- Gcsh (located in mitochondrion) [PMID 18614015]